GMP biosynthesis via salvage pathway in Enterococcus faecalis (strain ATCC 700802 / V583)

Class: Purine metabolism

Sub-pathway: GMP from guanine
Step 1 of 1: Hypoxanthine-guanine phosphoribosyltransferase, gene hpt (EF_0264), UniProt Q839B2, EC 2.4.2.8
  hypoxanthine + 5-phospho-alpha-D-ribose 1-diphosphate => IMP + diphosphate [RHEA:17973]
  guanine + 5-phospho-alpha-D-ribose 1-diphosphate => GMP + diphosphate [RHEA:25424]
  Cofactors: Mg(2+)
  Location: Cytoplasm
  Evidence for the pathway: by similarity
